Category: Glycoside-Pentoside-Hexuronide (GPH):Cation Symporter
Organism: Homo sapiens
Source: TCDB, family

Members (8):
- MFSD12, MFSD13A, MFSD2A, MFSD2B, SLC45A1, SLC45A2, SLC45A3, SLC45A4